Candidate Homo sapiens genes, from OCR of the figure and alias matching: IGF1, SOX9, BMP2, RUNX2

Caption: The classical model pathway of endochondral ossification. (A) MSCs differentiate into chondrocytes; (B) Chondrocytes differentiate into hypertrophic chondrocytes; (C) Apoptosis of hypertrophic chondrocytes. BMP: Bone morphogenetic protein; ERK: Extracellular signal-regulated kinase; Fgf/Fgfr: Fibroblast growth factor/Fibroblast growth factor receptor; Foxo1: Forkhead box protein O1; Ihh: Indian hedgehog; IGF-1: Insulin-like growth factor-1; IL-1β: Interleukin-1β; MMPs: Matrix metalloproteinases; Osx: Osterix; OCN: Osteocalcin; OPN: Osteopontin; PTHrP: Parathyroid hormone-related protein; p38: p38 mitogen activated protein kinase; Runx: Runt related transcription factor; Sox9: SRY-box transcription factor 9; TNF-α: Tumor necrosis factor-αVEGF: Vascular endothelial growth factor; Wnts: Wingless related integration site
Paper: Chondrocytes in fracture healing: A review of chondrocyte journey. Tao Zhang, et al. Chin Med J (Engl). 2026 May 07;139(12). PMC13282069, F2
Pathway figure: Classical model pathway of endochondral ossification
